cresidine
Rattus norvegicus, Comparative Toxicogenomics Database, MeSH C013453

Cresidine results in increased expression of protein:
- Aldh1a1, Cd44, Krt14 (PMID 33211169)
- Mki67 (PMID 26338220)

Effects on cell and tissue processes:
- cresidine results in increased mononuclear cell migration, in Urinary Bladder (PMID 33211169)
